A KEGG ortholog group

Pathways
* PPAR signaling pathway (map03320)
* Axon guidance (map04360)
* Focal adhesion (map04510)
* Integrin signaling (map04518)
* Bacterial invasion of epithelial cells (map05100)
* Shigellosis (map05131)
* Endometrial cancer (map05213)

Functional classification
* KEGG Orthology (KO) > Brite Hierarchies > Protein families: metabolism > Protein kinases
* KEGG Orthology (KO) > Brite Hierarchies > Protein families: genetic information processing > Chromosome and associated proteins
* Enzymes > 2. Transferases > 2.7  Transferring phosphorus-containing groups > 2.7.11  Protein-serine/threonine kinases > 2.7.11.1  non-specific serine/threonine protein kinase
* Protein kinases > Serine/threonine kinases: TKL group > MLK family
* Chromosome and associated proteins > Eukaryotic type > Centrosome formation proteins > Kinases and associated factors

Name of this ortholog: integrin-linked kinase
KEGG ortholog K06272
Symbol: ILK
EC: 2.7.11.1

Genes in model organisms
* Homo sapiens (human): ILK
* Mus musculus (house mouse): Ilk
* Drosophila melanogaster (fruit fly): Ilk
* Caenorhabditis elegans (nematode): pat-4
* Rattus norvegicus (rat): Ilk
* Danio rerio (zebrafish): ilk

References
* Hannigan GE et al. Regulation of cell adhesion and anchorage-dependent growth by a new beta 1-integrin-linked protein kinase. Nature 379:91-6 (1996) PMID:8538749
* Fielding AB et al. Beyond focal adhesions: integrin-linked kinase associates with tubulin and regulates mitotic spindle organization. Cell Cycle 7:1899-906 (2008) doi:10.4161/cc.7.13.6204
